Organism: Xanthomonas campestris pv. campestris (strain 8004)

Sub-pathway: formate from formaldehyde (glutathione route)
Step 1 of 3: Glutathione-dependent formaldehyde-activating enzyme, gene gfa (XC_0776), UniProt Q4UYL9, EC 4.4.1.22
  S-(hydroxymethyl)glutathione = glutathione + formaldehyde [RHEA:22488]
  Cofactors: Zn(2+)
  Evidence for the pathway: by sequence model

Pathway: formaldehyde degradation (one-carbon metabolism) in Xanthomonas campestris pv. campestris (strain 8004).
